Curated chemical-gene interactions, Comparative Toxicogenomics Database
Organism: Rattus norvegicus

The compound results in decreased expression of protein modified form:
- Casp3, Casp9 (PMID 20584581)

The compound results in increased expression of protein:
- Ctnnb1 (PMID 20584581)

The compound results in decreased degradation of protein:
- Flna (PMID 20584581)

Compound: manganese (III) meso-tetrakis(N-ethylpyridinium-2-yl)porphyrin (MeSH C431023)
